S-adenosylmethioninamine biosynthesis in Carboxydothermus hydrogenoformans (strain ATCC BAA-161 / DSM 6008 / Z-2901)

Class: Amine and polyamine biosynthesis

Sub-pathway: S-adenosylmethioninamine from S-adenosyl-L-methionine
Step 1 of 1: S-adenosylmethionine decarboxylase proenzyme, gene speH (CHY_1811), UniProt Q3AB53, EC 4.1.1.50
  S-adenosyl-L-methionine + H(+) = S-adenosyl 3-(methylsulfanyl)propylamine + CO2 [RHEA:15981]
  Cofactors: pyruvate
  Evidence for the pathway: by sequence model
